Target: ATP6V0B
Organism: Homo sapiens
Identifier: Q99437
Protein name: V-type proton ATPase 21 kDa proteolipid subunit c''

Regulation collected from pathway and interaction resources:
- AR (Androgen receptor) regulates transcription of ATP6V0B [HTRIdb; PMID 20610535]
- CREB1 (Cyclic AMP-responsive element-binding protein 1) induces transcription of ATP6V0B [TFactS; PMID 14973073]

Intercellular roles and location: intracellular, receptor, transmembrane